Relations of Homo sapiens BEND3 in Comparative Toxicogenomics Database, through Pathway Commons
Gene-to-gene relations here were derived automatically, often by joining two papers through a shared chemical. They need not mean that one gene acts on the other.

BEND3 has its expression controlled by NOG [PMID 27188386].
BEND3 has its state changed by OGA.
BEND3 is affected by 17beta-estradiol [PMID 23019147, 31614463, 36828454]; Arsenic [PMID 25304211]; FR900359 [PMID 37730182]; N(alpha)-methyl-L-tryptophan [PMID 31054353]; Resveratrol [PMID 23557933]; all-trans-retinoic acid [PMID 33167477]; aristolochic acid A [PMID 33212167]; benzo[a]pyrene [PMID 32234424]; bis(2-ethylhexyl) phthalate [PMID 31163220]; bisphenol A [PMID 31601247, 32145629, 34947998, 36828454]; butanal [PMID 26079696]; caffeine [PMID 35688186]; carbamazepine [PMID 25979313]; cyclosporin A [PMID 25562108]; dicrotophos [PMID 28302478]; dorsomorphin [PMID 27188386]; doxorubicin [PMID 29803840]; entinostat [PMID 26272509, 27188386]; enzyme inhibitor [PMID 23301498]; ethyl methanesulfonate [PMID 23649840]; lead(0) [PMID 28903495]; leflunomide [PMID 28988120]; methyl methanesulfonate [PMID 23649840]; paracetamol [PMID 22230336, 33387578]; silicon dioxide [PMID 25895662].
BEND3 is affected by sunitinib [PMID 31533062]; urethane [PMID 28818685]; valproic acid [PMID 19101580, 24935251, 25979313, 27188386, 29154799]; vorinostat [PMID 27188386]; zearalenone [PMID 36828454].